Vincamine
KEGG compound C09251

Properties:
Formula: C21H26N2O3
Exact mass: 354.1943
Mol weight: 354.44

Classification:
Phytochemical compounds > Alkaloids > Alkaloids derived from tryptophan and anthranilic acid > Indole alkaloids

Comment:
Same as: D08677

Cross-references:
CAS: 1617-90-9
PubChem: 11442
ChEBI: 9985
KNApSAcK: C00001782
J-GLOBAL: J7.533G
